6-methylflavone
Homo sapiens, Comparative Toxicogenomics Database, MeSH C493089

6-methylflavone results in increased activity of protein:
- CYP3A4 (PMID 31756459)

Interactions in context:
- [6-methylflavone results in increased activity of CYP3A4 protein] which results in increased metabolism of Midazolam (PMID 31756459)
- [[6-methylflavone results in increased activity of CYP3A4 protein] which results in increased metabolism of Midazolam] which results in increased chemical synthesis of 1-hydroxymethylmidazolam (PMID 31756459)
